cis-tetradec-4-enoyl-acp (cpd16616) in ModelSEED biochemistry

Formed in:
- NADH + trans,cis-tetradec-2,4-enoyl-acp <=> NAD + cis-tetradec-4-enoyl-acp (rxn12311)
Consumed in:
- Malonyl-acyl-carrierprotein- + cis-tetradec-4-enoyl-acp <=> CO2 + ACP + cis-3-oxohexadec-7-enoyl-acp (rxn12319)